Polycyclic Aromatic Hydrocarbons
Mus musculus, Comparative Toxicogenomics Database, MeSH D011084

Polycyclic Aromatic Hydrocarbons results in increased expression of mRNA:
- Adipoq, Cebpa, Fasn, Pparg, Ptgs2 (PMID 25347678)
- Cyp1a1, Hmox1 (PMID 26656082)
- Cyp1a2 (PMID 7750161)
- Gstt1 (PMID 22066002)

Polycyclic Aromatic Hydrocarbons results in increased expression of protein:
- Cyp1a1, Cyp1a2, Cyp2a5, Cyp2b10, Cyp2c29, Cyp2c54, Cyp2d26, Cyp2j5 (PMID 34472326)

Polycyclic Aromatic Hydrocarbons results in increased activity of protein:
- Cyp1a1, Cyp1a2 (PMID 7750161)

Polycyclic Aromatic Hydrocarbons affects the expression of mRNA:
- Adrb2 (PMID 24454363)

Polycyclic Aromatic Hydrocarbons results in decreased expression of mRNA:
- Cyp1a1 (PMID 22066002)

Polycyclic Aromatic Hydrocarbons results in decreased methylation of gene:
- Pparg (PMID 25347678)

Interactions in context:
- AHR gene mutant form inhibits the reaction [[[Air Pollutants results in increased abundance of Particulate Matter] which results in increased abundance of Polycyclic Aromatic Hydrocarbons] which results in increased expression of IL33 mRNA] (PMID 35527008)
- AHR gene mutant form results in decreased susceptibility to Polycyclic Aromatic Hydrocarbons (PMID 22978700)
- ethyl 6-(N-(2-chloro-4-fluorophenyl)sulfamoyl)cyclohex-1-ene-1-carboxylate promotes the reaction [AHR gene mutant form inhibits the reaction [[[Air Pollutants results in increased abundance of Particulate Matter] which results in increased abundance of Polycyclic Aromatic Hydrocarbons] which results in increased expression of IL33 mRNA]] (PMID 35527008)
- [[Particulate Matter co-treated with Methylene Chloride] results in increased abundance of Polycyclic Aromatic Hydrocarbons] which affects the expression of AKT1 mRNA (PMID 29335169)
- [[Particulate Matter co-treated with Methylene Chloride] results in increased abundance of Polycyclic Aromatic Hydrocarbons] which affects the expression of BCL2 mRNA (PMID 29335169)
- [[Particulate Matter co-treated with Methylene Chloride] results in increased abundance of Polycyclic Aromatic Hydrocarbons] which results in increased expression of CASP1 mRNA (PMID 29335169)
- [[Particulate Matter co-treated with Methylene Chloride] results in increased abundance of Polycyclic Aromatic Hydrocarbons] which results in decreased expression of CAT mRNA (PMID 29335169)
- [Polycyclic Aromatic Hydrocarbons co-treated with Particulate Matter] results in increased expression of CCL2 protein (PMID 19654922)
- [Polycyclic Aromatic Hydrocarbons co-treated with Particulate Matter] results in increased expression of CCL3 protein (PMID 19654922)
- [Polycyclic Aromatic Hydrocarbons co-treated with Particulate Matter] results in increased expression of CXCL1 protein (PMID 19654922)
- Menhaden oil inhibits the reaction [Polycyclic Aromatic Hydrocarbons results in decreased expression of CYP1A1 mRNA] (PMID 22066002)
- [[Particulate Matter co-treated with Methylene Chloride] results in increased abundance of Polycyclic Aromatic Hydrocarbons] which results in increased expression of CYP1A1 mRNA (PMID 29335169)
- [[Particulate Matter co-treated with Methylene Chloride] results in increased abundance of Polycyclic Aromatic Hydrocarbons] which results in increased expression of CYP2E1 mRNA (PMID 29335169)
- [[Particulate Matter co-treated with Methylene Chloride] results in increased abundance of Polycyclic Aromatic Hydrocarbons] which results in decreased expression of GCLC mRNA (PMID 29335169)
- [[Particulate Matter co-treated with Methylene Chloride] results in increased abundance of Polycyclic Aromatic Hydrocarbons] which affects the expression of GPX1 mRNA (PMID 29335169)
- Menhaden oil promotes the reaction [Polycyclic Aromatic Hydrocarbons results in increased expression of GSTT1 mRNA] (PMID 22066002)
- [[Particulate Matter co-treated with Methylene Chloride] results in increased abundance of Polycyclic Aromatic Hydrocarbons] which affects the expression of HMOX1 mRNA (PMID 29335169)
- [Polycyclic Aromatic Hydrocarbons co-treated with Particulate Matter] results in increased expression of IL13 protein (PMID 19654922)
- [Particulate Matter results in increased abundance of Polycyclic Aromatic Hydrocarbons] which results in increased secretion of IL1B protein (PMID 32007923)
- [[Particulate Matter co-treated with Methylene Chloride] results in increased abundance of Polycyclic Aromatic Hydrocarbons] which results in increased expression of IL1RN mRNA (PMID 29335169)
- [[Air Pollutants results in increased abundance of Particulate Matter] results in increased abundance of [Polycyclic Aromatic Hydrocarbons co-treated with Endotoxins]] which results in increased expression of IL33 protein (PMID 35527008)
- ethyl 6-(N-(2-chloro-4-fluorophenyl)sulfamoyl)cyclohex-1-ene-1-carboxylate inhibits the reaction [[[Air Pollutants results in increased abundance of Particulate Matter] which results in increased abundance of Polycyclic Aromatic Hydrocarbons] which results in increased expression of IL33 mRNA] (PMID 35527008)
- TLR4 gene mutant form inhibits the reaction [[[Air Pollutants results in increased abundance of Particulate Matter] which results in increased abundance of Polycyclic Aromatic Hydrocarbons] which results in increased expression of IL33 mRNA] (PMID 35527008)
- [Polycyclic Aromatic Hydrocarbons co-treated with Particulate Matter] results in increased expression of IL5 protein (PMID 19654922)
- [Polycyclic Aromatic Hydrocarbons co-treated with Particulate Matter] results in increased expression of IL6 protein (PMID 19654922)
- [[Particulate Matter co-treated with Methylene Chloride] results in increased abundance of Polycyclic Aromatic Hydrocarbons] which affects the expression of MT2 mRNA (PMID 29335169)
- [[Particulate Matter co-treated with Methylene Chloride] results in increased abundance of Polycyclic Aromatic Hydrocarbons] which affects the expression of NFE2L2 mRNA (PMID 29335169)
- [[Particulate Matter co-treated with Methylene Chloride] results in increased abundance of Polycyclic Aromatic Hydrocarbons] which results in increased expression of NOS2 mRNA (PMID 29335169)
- [[Particulate Matter co-treated with Methylene Chloride] results in increased abundance of Polycyclic Aromatic Hydrocarbons] which affects the expression of NQO1 mRNA (PMID 29335169)
- [[Particulate Matter co-treated with Methylene Chloride] results in increased abundance of Polycyclic Aromatic Hydrocarbons] which results in decreased expression of SOD1 mRNA (PMID 29335169)
- [[Particulate Matter co-treated with Methylene Chloride] results in increased abundance of Polycyclic Aromatic Hydrocarbons] which results in decreased expression of SOD2 mRNA (PMID 29335169)
- [Particulate Matter results in increased abundance of Polycyclic Aromatic Hydrocarbons analog] which results in decreased secretion of TNF protein (PMID 32007923)
- [Polycyclic Aromatic Hydrocarbons co-treated with Particulate Matter] results in increased expression of TNF protein (PMID 19654922)

Effects on cell and tissue processes:
- Polycyclic Aromatic Hydrocarbons results in increased adipose tissue development, in Adipose Tissue (PMID 25347678)
- Polycyclic Aromatic Hydrocarbons affects epigenetic regulation of gene expression, in Adipose Tissue (PMID 25347678)
- [[Particulate Matter co-treated with Methylene Chloride] results in increased abundance of Polycyclic Aromatic Hydrocarbons] which results in decreased lipid oxidation, in Liver (PMID 29335169)
- [[[Particulate Matter co-treated with Methylene Chloride] results in increased abundance of Polycyclic Aromatic Hydrocarbons] which results in decreased lipid oxidation] which results in decreased abundance of Malondialdehyde, in Liver (PMID 29335169)
- [[Particulate Matter co-treated with Methylene Chloride] results in increased abundance of Polycyclic Aromatic Hydrocarbons] which results in increased lipid oxidation, in Lung (PMID 29335169)
- [[[Particulate Matter co-treated with Methylene Chloride] results in increased abundance of Polycyclic Aromatic Hydrocarbons] which results in increased lipid oxidation] which results in increased abundance of Malondialdehyde, in Lung (PMID 29335169)
- [[Particulate Matter co-treated with Methylene Chloride] results in increased abundance of Polycyclic Aromatic Hydrocarbons] which results in increased positive regulation of cellular extravasation, in Lung, Leukocytes (PMID 29335169)
- [[Particulate Matter co-treated with Methylene Chloride] results in increased abundance of Polycyclic Aromatic Hydrocarbons] which results in increased positive regulation of inflammatory response, in Liver (PMID 29335169)
- [[Particulate Matter co-treated with Methylene Chloride] results in increased abundance of Polycyclic Aromatic Hydrocarbons] which results in increased positive regulation of inflammatory response, in Lung (PMID 29335169)
- [[Particulate Matter co-treated with Methylene Chloride] results in increased abundance of Polycyclic Aromatic Hydrocarbons] which results in increased positive regulation of neutrophil extravasation, in Lung, Neutrophils (PMID 29335169)
- AHR protein affects the reaction [Polycyclic Aromatic Hydrocarbons results in increased T cell differentiation], in Th17 Cells, Cells, Cultured (PMID 30576387)
- Polycyclic Aromatic Hydrocarbons results in increased T cell differentiation, in Th17 Cells, Cells, Cultured (PMID 30576387)
